# 3-Hexenol
KEGG compound C08492
Also called: Leaf alcohol; 3-Hexen-1-ol; (3Z)-3-Hexen-1-ol; cis-3-Hexen-1-ol; (3Z)-Hex-3-en-1-ol

Properties:
Formula: C6H12O
Exact mass: 100.0888
Mol weight: 100.16

Reactions:
Acetyl-CoA + 3-Hexenol <=> (3Z)-Hex-3-en-1-yl acetate + CoA (R09631, EC 2.3.1.195)
3-Hexenal + NADH + H+ <=> 3-Hexenol + NAD+ (R10783, EC 1.1.1.1)

Pathways:
alpha-Linolenic acid metabolism (map00592)
Biosynthesis of secondary metabolites (map01110)

Classification:
Lipids > FA  Fatty acyls > FA05 Fatty alcohols

Cross-references:
CAS: 928-96-1
PubChem: 10685
LIPIDMAPS: LMFA05000059
KNApSAcK: C00000356
NIKKAJI: J6.411D
